Organism: Homo sapiens
Source: DisGeNet, disease

Members (37):
- ALK, BEGAIN, BRAF, CCDC6, DIO3, DYNC1H1, EIF1AX, ERC1, ETV6, FOXE1, GAS8-AS1, GOLGA5, HRAS, KRAS, LPAR4, NCOA4, NDUFA13, NKX2-1, NRAS, NTRK1, NTRK3, PAX8, PCM1, PPARG, PPP2R5C, RET, SNAI1, SNAI2, TFG, TPR, TRIM24, TRIM27, TRIM33, WARS1, WDR20, ZEB1, ZEB2

Category: Papillary thyroid carcinoma